Pathway figure: Tale of the Good and the Bad Cdk5: Remodeling of the Actin Cytoskeleton in the Brain.
Paper: Tale of the Good and the Bad Cdk5: Remodeling of the Actin Cytoskeleton in the Brain. Kavita Shah, et al. Mol Neurobiol. 2018 Apr;55(4):3426-3438. PMC6370010, F3
Text mining of the figure suggests these Homo sapiens genes: RAC1, CDK5, RASGRF2, PAK1, LIMK1

Caption: Cdk5 regulates actin dynamics by phosphorylating multiple upstream regulators (left panel) and downstream targets of Rac GTPase (right panel): Similar to RhoA, Cdk5 can either activate or inhibit the Rac1 pathway using alternate substrates, thereby controlling both actin polymerization and depolymerization. Cdk5 activates Rac signaling via its upstream regulator kalirin-7, but inhibits it by phosphorylating other upstream regulators—neurabin-1 and RasGRF2 (left panel). Cdk5 also regulates Rac signaling by phosphorylating its downstream effectors— Pak1 and WAVE1. Pak1 activates LIMK1 kinase, which inactivates cofilin, resulting in actin polymerization. Cdk5 reverses this regulation by inactivating Pak1 via phosphorylation, resulting in LIMK1 inhibition and cofilin activation, promoting actin depolymerization. Cdk5 phosphorylates Rac effector WAVE1, which inhibits its activity, resulting in decreased spine density. In contrast, PP2A and PP2B-mediated dephosphorylation of WAVE1 increases its activity, leading to enhanced spine density. Red and green circles show activating and inactivating phosphorylation, respectively. Red and green arrows represent activating and inactivating pathways, respectively
